EIF1AD (eukaryotic translation initiation factor 1A domain containing)
Signalling relations curated in SPIKE. Organism: Homo sapiens.

Interacts with: STAT1 (Y2H) [PMID 16189514]